Wdfy4 PMID:30409884
Organism: Mus musculus
Type: Gene Ontology causal activity model
Gene products: Wdfy4

Activities:
1. activity of Wdfy4 [PMID 30409884]
   is causally upstream of or within cellular response to virus [PMID 30409884]

2. activity of Wdfy4 [PMID 30409884]
   is causally upstream of or within antigen processing and presentation [PMID 30409884]

3. activity of Wdfy4 [PMID 30409884]
   is causally upstream of or within, positive effect (+) CD8-positive, alpha-beta T cell activation [PMID 30409884]